Dihydroorotase (gene PYRC, UniProt Q9ZLQ0, HMDBP12482); also called DHOase

Organism: Helicobacter pylori J99
EC: 3.5.2.3
Specific function: Catalyzes the reversible cyclization of carbamoyl aspartate to dihydroorotate.

Pathways:
Biosynthesis of cofactors (map01240); Pyrimidine metabolism (map00240); UMP biosynthesis via de novo pathway

Associated metabolites:
Carbamoyl

Gene Ontology:
Biological process: 'de novo' UMP biosynthetic process; pyrimidine nucleobase biosynthetic process
Molecular function: zinc ion binding; dihydroorotase activity

References:
PMID 9923682